# APCDD1
Organism: Homo sapiens
Identifier: Q8J025
Protein name: Protein APCDD1

Regulation collected from pathway and interaction resources:
1. MOG (Myelin-oligodendrocyte glycoprotein) acts on APCDD1 [Cellinker; PMID 32589946]
2. WNT3A (Protein Wnt-3a) acts on APCDD1 [CellTalkDB, Cellinker, EMBRACE, Fantom5, Ramilowski2015, connectomeDB2020, iTALK, talklr; PMID 20393562]
3. CTNNB1 (Catenin beta-1) induces transcription of APCDD1 [TFactS; PMID 12384519]
4. TCF7L2 (Transcription factor 7-like 2) induces transcription of APCDD1 [NTNU.Curated, TFactS, DoRothEA confidence D; PMID 12384519]

Intercellular roles and location: adhesion, cell adhesion, cell surface, intracellular, plasma membrane, plasma membrane transmembrane, receptor, receptor regulator, transmembrane, transmembrane predicted